Relations of Homo sapiens KLK11 in Comparative Toxicogenomics Database, through Pathway Commons

KLK11 is affected by 17beta-estradiol [PMID 19619570, 21185374]; 2,3,7,8-tetrachlorodibenzodioxine [PMID 19619570, 21296121, 23152189]; benzo[a]pyrene [PMID 27901495].